Reaction: (3R)-hydroxyoctacosanoyl-CoA + NADP(+) = 3-oxooctacosanyol-CoA + H(+) + NADPH
Mass and charge balanced.
Compounds:
- (3R)-hydroxyoctacosanoyl-CoA (MNXM146012; chebi:76382), C49H86N7O18P3S, charge -4, SMILES CCCCCCCCCCCCCCCCCCCCCCCCC[C@@H](O)CC(=O)SCCNC(=O)CCNC(=O)[C@H](O)C(C)(C)COP(=O)([O-])OP(=O)([O-])OC[C@H]1O[C@@H](N2C=NC3=C2N=CN=C3N)[C@H](O)[C@@H]1OP(=O)([O-])[O-]
- NADP(+) (MNXM5; chebi:58349), C21H25N7O17P3, charge -3, SMILES NC(=O)C1=CC=C[N+]([C@@H]2O[C@H](COP(=O)([O-])OP(=O)([O-])OC[C@H]3O[C@@H](N4C=NC5=C4N=CN=C5N)[C@H](OP(=O)([O-])[O-])[C@@H]3O)[C@@H](O)[C@H]2O)=C1
- 3-oxooctacosanyol-CoA (MNXM146107; chebi:73976), C49H84N7O18P3S, charge -4, SMILES CCCCCCCCCCCCCCCCCCCCCCCCCC(=O)CC(=O)SCCNC(=O)CCNC(=O)[C@H](O)C(C)(C)COP(=O)([O-])OP(=O)([O-])OC[C@H]1O[C@@H](N2C=NC3=C2N=CN=C3N)[C@H](O)[C@@H]1OP(=O)([O-])[O-]
- H(+) (MNXM1; mnx:PROTON), H, charge 1, SMILES [H+]
- NADPH (MNXM738702; chebi:57783), C21H26N7O17P3, charge -4, SMILES NC(=O)C1=CN([C@@H]2O[C@H](COP(=O)([O-])OP(=O)([O-])OC[C@H]3O[C@@H](N4C=NC5=C4N=CN=C5N)[C@H](OP(=O)([O-])[O-])[C@@H]3O)[C@@H](O)[C@H]2O)C=CC1

The same reaction in each source database:
- MetaCyc: (3R)-3-hydroxyoctacosanoyl-CoA + NADP+ <= 3-oxooctacosanoyl-CoA + NADPH + H+
- Rhea: 3-oxooctacosanyol-CoA + NADPH + H(+) = (3R)-hydroxyoctacosanoyl-CoA + NADP(+)

Names: very-long-chain 3-oxoacyl-CoA reductase
EC numbers: 1.1.1.330 (very-long-chain 3-oxoacyl-CoA reductase)
Source identifiers: MetaCyc RXN-20333, Rhea 39219
MetaNetX MNXR167587
